Variant: UNC13A gain-of-function mutation
KEGG variant 23025v2, Homo sapiens
Type: Gain of function
Gene: UNC13A  unc-13 homolog A

[Variations]
- mutations; OmimVar: 609894

[Networks]
- Cytoskeleton in neurons (nt06541)

[Diseases]
- Neurodevelopmental disorder with speech delay, movement abnormalities, and seizures (H03027)

[References]
- Lipstein N et al. Synaptic UNC13A protein variant causes increased neurotransmission and dyskinetic movement disorder. J Clin Invest 127:1005-1018 (2017) doi:10.1172/JCI90259
- Asadollahi R et al. Pathogenic UNC13A variants cause a neurodevelopmental syndrome by impairing synaptic function. Nat Genet 57:2691-2704 (2025) doi:10.1038/s41588-025-02361-5
